Yohimbine
Homo sapiens, Comparative Toxicogenomics Database, MeSH D015016

Yohimbine analog results in increased expression of mRNA:
- ABCB1 (PMID 7476894)

Yohimbine results in decreased activity of protein:
- MAOA (PMID 28302559)

Yohimbine results in increased expression of protein:
- PRL (PMID 3153710)

Interactions in context:
- Yohimbine inhibits the reaction [Brimonidine Tartrate promotes the reaction [Phenylephrine binds to and results in increased activity of ADRA2A protein]] (PMID 10742289)
- Yohimbine inhibits the reaction [Norepinephrine binds to and results in increased activity of ADRA2A protein] (PMID 10742289)
- Yohimbine inhibits the reaction [amitraz inhibits the reaction [CGB3 protein results in increased abundance of Progesterone]] (PMID 16085667)
- Yohimbine inhibits the reaction [amitraz results in decreased susceptibility to CGB3 protein] (PMID 16085667)
- CYP2D6 gene polymorphism affects the metabolism of Yohimbine (PMID 15289791)
- CYP2D6 protein affects the susceptibility to Yohimbine (PMID 34027562)
- CYP3A4 gene polymorphism affects the metabolism of Yohimbine (PMID 15289791)
- Yohimbine analog inhibits the reaction [Calcitriol results in increased expression of CYP3A4 protein] (PMID 29782822)

Effects on cell and tissue processes:
- Lidocaine inhibits the reaction [[Aminophylline co-treated with Yohimbine] promotes the reaction [Isoproterenol results in increased lipid catabolic process]], in Adipocytes, Cells, Cultured (PMID 17954040)
- Yohimbine inhibits the reaction [Norepinephrine results in decreased lipid catabolic process], in Mesenchymal Stem Cells, Adipocytes (PMID 16077714)
- Yohimbine results in increased lipid catabolic process (PMID 2877928)
- Yohimbine results in increased lipid catabolic process, in Adipocytes, Cells, Cultured (PMID 17954040)
- [Phenylephrine co-treated with Fludrocortisone co-treated with Ephedrine co-treated with Yohimbine] results in increased regulation of blood pressure, in Blood Vessels (PMID 10369619)
- Yohimbine results in increased regulation of blood pressure, in Cardiovascular System (PMID 10867980, 15289791, 17875819)
- Yohimbine results in increased regulation of heart rate, in Heart (PMID 17875819, 9545623)
- Yohimbine inhibits the reaction [Dexamethasone results in increased vasoconstriction], in Forearm (PMID 15802370)
- Yohimbine inhibits the reaction [Norepinephrine results in increased vasoconstriction], in Forearm, Blood Vessels (PMID 2856814)
- Yohimbine inhibits the reaction [Tyramine results in increased vasoconstriction], in Forearm, Blood Vessels (PMID 2856814)
